perfluorooctanesulfonamide
Homo sapiens, Comparative Toxicogenomics Database, MeSH C063900

Perfluorooctanesulfonamide analog results in increased expression of mRNA:
- ABCA1, ACOT2, BDH2, CYP7A1, EHHADH, FASN, GPAM, GSTA1, GSTM3, HMGCS1, MTTP, NFE2L2, NQO1, NR1I2, NR1I3, PCK2, PPARA, SCD, SLCO1B1, SOD1, SREBF1, SULT2A1 (PMID 35337807)

Perfluorooctanesulfonamide results in increased expression of mRNA:
- ABCA1, GPAM, HMGCS1, SREBF1 (PMID 35337807)
- CCL20, PPARD, SLCO1B1, UGT1A1 (PMID 38953992)

Perfluorooctanesulfonamide results in decreased expression of mRNA:
- ABCB11, ACAT2, CYP27A1, HNF4A, NR1I2, PPARA, SLC51B (PMID 38953992)

Perfluorooctanesulfonamide affects the expression of protein:
- CDH5, ITGA1, MMP1 (PMID 33677611)

Perfluorooctanesulfonamide results in decreased activity of protein:
- PPARA (PMID 28857218)

Perfluorooctanesulfonamide results in increased activity of protein:
- PPARA (PMID 15071170)

Effects on cell and tissue processes:
- perfluorooctanesulfonamide results in decreased cellular metabolic process, in Hepatocytes, Cell Line, Transformed (PMID 38953992)
- perfluorooctanesulfonamide results in decreased cellular metabolic process, in HEK293 Cells (PMID 38953992)
- perfluorooctanesulfonamide results in decreased developmental growth, in Fetus (PMID 25095280)
- perfluorooctanesulfonamide affects embryonic placenta morphogenesis, in Placenta, Leukocytes (PMID 33677611)
- perfluorooctanesulfonamide affects lipid metabolic process, in Fetal Blood (PMID 32634666)
- perfluorooctanesulfonamide results in increased negative regulation of trophoblast cell migration, in Trophoblasts (PMID 35548680)
- perfluorooctanesulfonamide analog results in increased positive regulation of lipid storage, in Liver, Hepatocytes (PMID 35337807)
